# ADAM23-LGI1 synaptic receptor complex
Organism: Homo sapiens
Complex Portal accession: CPX-18972
Also called: EPT-MDC3 complex
Assembly: Heterohexamer

Synaptic organizing complex which regulates excitatory synaptic transmission and neuronal excitability in the brain. ADAM23 acts as a negative regulator of Kv1.1 currents, removing LGI1 from the axon initial segment (AIS), and appears to have a role in neurite outgrowth. In contrast, ADAM22 is positively regulated by LGI1 (CPX-21307), promoting Kv1.1 currents, and is enriched at the AIS.

Properties: ADAM23 and LGI1 form a trans-synaptic complex, with ADAM23 binding Kv1.1/Kv1.4 potassium channels. The ADAM23 ectodomain contains several structural regions, including a metalloprotease-like domain that despite lacking enzymatic activity interacts directly with a hydrophobic pocket in the C-terminal epitempin (EPTP) domain of LGI1 (a seven-bladed beta-propeller). The N-terminal leucine-rich repeat (LRR) and EPTP domains of LGI1 mediate the intermolecular LGI1-LGI1 interaction. Through these LRR-EPTP contacts between adjacent LGI1 molecules, LGI1 bridges two ADAM23 molecules.

Gene Ontology: trans-synaptic protein complex (GO:0098820); regulation of synapse assembly (GO:0051963); potassium channel regulator activity (GO:0015459); negative regulation of voltage-gated potassium channel activity (GO:1903817)

Components:
ADAM23 (Disintegrin and metalloproteinase domain-containing protein 23, UniProt O75077), 3 copies
LGI1 (Leucine-rich glioma-inactivated protein 1, UniProt O95970), 3 copies

Disease: Epilepsy [MONDO:0005027]: A brain disorder characterized by episodes of abnormally increased neuronal discharge resulting in transient episodes of sensory or motor neurological dysfunction, or psychic dysfunction. These episodes may or may not be associated with loss of consciousness or convulsions.
hu.MAP: huMAP3_13389.1, huMAP3_10589.1
Evidence: physical interaction evidence used in manual assertion (ECO:0000353); intact:EBI-67190433
References: PMID 29670100, PMID 40455867, PMID 19796686, PMID 30965109